PRTFDC1
Organism: Homo sapiens
Identifier: Q9NRG1
Protein name: Phosphoribosyltransferase domain-containing protein 1

Regulation collected from pathway and interaction resources:
- AR (Androgen receptor) regulates transcription of PRTFDC1 [HTRIdb; PMID 20610535]
- FOXP3 (Forkhead box protein P3) regulates transcription of PRTFDC1 [HTRIdb; PMID 20554955]
- Binding partners, no direction known: DTNB [HPRD, SPIKE; PMID 16189514]; EEF2KMT [HPRD, HuRI, IntAct, SPIKE; PMID 16189514, 25416956, 31515488, 32296183, 17145710]; EPM2AIP1 [HuRI, IntAct; PMID 25416956, 32296183]; EWSR1 [HPRD, SPIKE; PMID 16189514, 16713569]; FLAD1 [HPRD, HuRI, SPIKE; PMID 16189514, 17145710]; HPRT1 [HINT, HPRD, HuRI, IntAct, SPIKE; PMID 25910212, 33961781, 16189514, 25416956, 31515488, 32296183]; MCMBP [HINT, HuRI, IntAct; PMID 26871637, 32296183]; NIF3L1 [HPRD, SPIKE; PMID 16189514, 16713569]; STAT5A [HPRD, SPIKE; PMID 16189514]; TCL1A [HuRI, IntAct; PMID 25416956, 32296183]

Intercellular roles and location: intracellular